How L-Arg-MN mitigates oxidative stress, regulates inflammation and accelerates wound healing through the KEAP1–Nrf2–HO-1/PRDX1 signaling pathway (schematic illustrations were created using BioRender: www
L-arginine-loaded microneedle patch enhances diabetic wound healing by regulating macrophage polarisation and mitochondrial homeostasis. Hong Wang, et al. Regen Biomater. 2025;12(NA). PMC12493038, F1

Schematic of how L-Arg-MN mitigates oxidative stress, regulates inflammation and accelerates wound healing through the KEAP1–Nrf2–HO-1/PRDX1 signaling pathway (schematic illustrations were created using BioRender: www.biorender.com)

Automatic matches of the figure's words to Homo sapiens gene names (unchecked): PRDX1, KEAP1, CAT, ARG1, CD86
